L-isoleucine biosynthesis in Methylorubrum extorquens (strain PA1) (Methylobacterium extorquens)

Class: Amino-acid biosynthesis

Sub-pathway: L-isoleucine from 2-oxobutanoate
Step 2 of 4: Ketol-acid reductoisomerase (NADP(+)), gene ilvC (Mext_0285), UniProt A9VZF3, EC 1.1.1.86
  (2R)-2,3-dihydroxy-3-methylbutanoate + NADP(+) = (2S)-2-acetolactate + NADPH + H(+) [RHEA:22068]
  (2R,3R)-2,3-dihydroxy-3-methylpentanoate + NADP(+) = (S)-2-ethyl-2-hydroxy-3-oxobutanoate + NADPH + H(+) [RHEA:13493]
  Cofactors: Mg(2+)
  Evidence for the pathway: by sequence model
